Compound: D-Erythritol 4-phosphate
KEGG compound C03494
Also called: L-Erythritol 1-phosphate

Properties:
* Formula: C4H11O7P
* Exact mass: 202.0242
* Mol weight: 202.10

Reactions:
* ATP + Erythritol <=> ADP + D-Erythritol 4-phosphate (R02430, EC 2.7.1.27)

Cross-references:
* PubChem: 6306
* NIKKAJI: J2.742.723E
